Poly Adenosine Diphosphate Ribose
Mus musculus, Comparative Toxicogenomics Database, MeSH D011064

Interactions in context:
- CTCF protein results in increased abundance of Poly Adenosine Diphosphate Ribose (PMID 26636673)
- Dietary Fats inhibits the reaction [ERCC6 gene mutant form results in increased abundance of Poly Adenosine Diphosphate Ribose] (PMID 25440059)
- Resveratrol inhibits the reaction [ERCC6 gene mutant form results in increased abundance of Poly Adenosine Diphosphate Ribose] (PMID 25440059)
- PARG affects the abundance of Poly Adenosine Diphosphate Ribose (PMID 15591342)
- PARG protein results in decreased abundance of Poly Adenosine Diphosphate Ribose (PMID 26636673)
- PARP1 gene mutant form results in decreased abundance of Poly Adenosine Diphosphate Ribose (PMID 18093987)

Effects on cell and tissue processes:
- [Bleomycin results in increased positive regulation of NAD+ ADP-ribosyltransferase activity] which results in increased abundance of Poly Adenosine Diphosphate Ribose, in Macrophages, Cell Line, Tumor (PMID 12006805)
- [Hydrogen Peroxide results in increased positive regulation of NAD+ ADP-ribosyltransferase activity] which results in increased abundance of Poly Adenosine Diphosphate Ribose, in Photoreceptor Cells, Vertebrate, Cell Line (PMID 31494107)
- NAD inhibits the reaction [N-(oxo-5,6-dihydrophenanthridin-2-yl)-N,N-dimethylacetamide hydrochloride inhibits the reaction [[Bleomycin results in increased positive regulation of NAD+ ADP-ribosyltransferase activity] which results in increased abundance of Poly Adenosine Diphosphate Ribose]], in Macrophages, Cell Line, Tumor (PMID 12006805)
- N-(oxo-5,6-dihydrophenanthridin-2-yl)-N,N-dimethylacetamide hydrochloride inhibits the reaction [[Bleomycin results in increased positive regulation of NAD+ ADP-ribosyltransferase activity] which results in increased abundance of Poly Adenosine Diphosphate Ribose], in Lung, Microvessels, Endothelial Cells, Cells, Cultured (PMID 12006805)
- N-(oxo-5,6-dihydrophenanthridin-2-yl)-N,N-dimethylacetamide hydrochloride inhibits the reaction [[Hydrogen Peroxide results in increased positive regulation of NAD+ ADP-ribosyltransferase activity] which results in increased abundance of Poly Adenosine Diphosphate Ribose], in Photoreceptor Cells, Vertebrate, Cell Line (PMID 31494107)
- N-(oxo-5,6-dihydrophenanthridin-2-yl)-N,N-dimethylacetamide hydrochloride inhibits the reaction [[Peroxynitrous Acid results in increased positive regulation of NAD+ ADP-ribosyltransferase activity] which results in increased abundance of Poly Adenosine Diphosphate Ribose], in Macrophages, Cell Line, Tumor (PMID 12006805)
- [Peroxynitrous Acid results in increased positive regulation of NAD+ ADP-ribosyltransferase activity] which results in increased abundance of Poly Adenosine Diphosphate Ribose, in Macrophages, Cell Line, Tumor (PMID 12006805)
- phenanthridone analog inhibits the reaction [[Peroxynitrous Acid results in increased positive regulation of NAD+ ADP-ribosyltransferase activity] which results in increased abundance of Poly Adenosine Diphosphate Ribose], in Macrophages, Cell Line, Tumor (PMID 12006805)
- phenanthridone inhibits the reaction [[Peroxynitrous Acid results in increased positive regulation of NAD+ ADP-ribosyltransferase activity] which results in increased abundance of Poly Adenosine Diphosphate Ribose], in Macrophages, Cell Line, Tumor (PMID 12006805)
- adelmidrol inhibits the reaction [[dinitrobenzenesulfonic acid affects protein poly-ADP-ribosylation] which results in increased abundance of Poly Adenosine Diphosphate Ribose], in Colon (PMID 27625036)
- [dinitrobenzenesulfonic acid affects protein poly-ADP-ribosylation] which results in increased abundance of Poly Adenosine Diphosphate Ribose, in Colon (PMID 27625036)
- [3-aminobenzamide results in decreased response to heat] which results in decreased abundance of Poly Adenosine Diphosphate Ribose, in Liver (PMID 18091544)
- [N-(oxo-5,6-dihydrophenanthridin-2-yl)-N,N-dimethylacetamide hydrochloride results in decreased response to heat] which results in decreased abundance of Poly Adenosine Diphosphate Ribose, in Liver (PMID 18091544)
